Raf transactivation
“RAF” neighborhood: Protein–protein interaction in the Raf/Mek/Erk pathway. Botond Cseh, et al. FEBS Lett. 2014 Aug 1;588(15):2398-2406. PMC4099524, F2

A Model of Raf transactivation. (A) Conserved domains – all Rafs share N-terminal Ras-binding domains (RBD) and cysteine-rich domains (CRD), both required for membrane recruitment. The Kinase Domain is located in the C-terminus, the activation loop is highlighted in green. Upstream of the Kinase Domain, the N-terminal Acidic motif (NtA; red boxes) contains phosphorylatable tyrosine residues (YY301/2 in A-Raf, Y340/41 in C-Raf), whereas B-Raf features aspartates in the corresponding region (D448/9). One Serine residue is conserved in all Raf proteins (S299 in A-Raf, S338 in C-Raf and S445 in B-Raf), but is constitutively phosphorylated only in B-Raf. (B) Raf transactivation – activated Ras recruits B-Raf to the plasma membrane. Ras binding allows a further Raf monomer to bind and dimerize. In the dimer interface, the constitutively phosphorylated NtA of B-Raf (green dot) induces a conformational change that allows the cis-phosphorylation of the receiver kinase (here C-Raf), enabling it to phosphorylate Mek. Mek, in turn induces the phosphorylation of S338 in the C-Raf NtA, converting it to a transactivator. (C) As a transactivator, C-Raf can dissociate from B-Raf and dimerize with, and transactivate, further Raf molecules. This cycle results in signal amplification.
